Nitrogen metabolism in Escherichia coli str. K-12 substr. W3110
Subsystem of iEC1372_W3110, a genome-scale metabolic model of Escherichia coli str. K-12 substr. W3110. It holds 15 reactions and 19 genes.
The model file names no subsystems; reactions are grouped by the subsystem or pathway that their identifiers have in BiGG, VMH, KEGG or MetaCyc, so a group may be only a fragment of its pathway.

1. 4-(2-Aminoethyl)-1,2-benzenediol:oxygen oxidoreductase(deaminating)(flavin-containing), EC 1.4.3.4, 1.4.9.2, 1.4.3.21, 1.4.99.4
   Dopamine + H2O + O2 → 3,4-Dihydroxyphenylacetaldehyde + Hydrogen peroxide + Ammonium  (periplasm)
   Genes: tynA [Y7U_RS07290]
   Rhea 27949, 27947; KEGG R04300; MetaNetX MNXR94989

2. Allantoinase, EC 3.5.2.5
   Allantoin + H2O → Allantoate + H+  (cytosol)
   Genes: Y7U_RS02620
   Rhea 30822, 30821; MetaNetX MNXR95769

3. Carbamate kinase, EC 2.7.2.2
   ATP + CO2 + Ammonium ⇌ ADP + Carbamoyl phosphate + 2 H+  (cytosol)
   Genes: Y7U_RS02670 or Y7U_RS01675 or Y7U_RS14930
   Rhea 10154, 10152; KEGG R00150; MetaNetX MNXR96482

4. Cyanate aminohydrolase, EC 4.2.1.104
   Cyanate + 3 H+ + Bicarbonate → 2 CO2 + Ammonium  (cytosol)
   Genes: Y7U_RS01755
   Rhea 11123, 11122; KEGG R10079; MetaNetX MNXR138188

5. NADH:flavorubredoxin oxidoreductase, EC 1.7.1.14
   H+ + NADH + 2 Nitric oxide → H2O + Nitrous oxide + NAD+  (cytosol)
   Genes: Y7U_RS14085 and Y7U_RS14090
   Rhea 29610, 29609; KEGG R02492; MetaNetX MNXR101954

6. Nitrate reductase (Ubiquinol-8)
   Nitrate [periplasm] + Ubiquinol-8 [cytosol] → H2O [periplasm] + Nitrite [periplasm] + Ubiquinone-8 [cytosol]
   Genes: (napB [Y7U_RS11510] and Y7U_RS11525) and Y7U_RS11505 and napG [Y7U_RS11520] and napH [Y7U_RS11515]
   Rhea 29126, 29125; MetaNetX MNXR101987

7. Nitrite Reductase (Ubiquinole-8, periplasm)
   2 H+ [periplasm] + Nitrite [periplasm] + 3 Ubiquinol-8 [cytosol] → 2 H2O [periplasm] + Ammonium [periplasm] + 3 Ubiquinone-8 [cytosol]
   Genes: nrfA [Y7U_RS21160] and Y7U_RS21165 and Y7U_RS21170 and Y7U_RS21175
   Rhea 29157, 29155; MetaNetX MNXR102064

8. Nitrite Reductase (Menaquinole-8, periplasm)
   2 H+ [periplasm] + 3 Menaquinol 8 [cytosol] + Nitrite [periplasm] → 2 H2O [periplasm] + 3 Menaquinone 8 [cytosol] + Ammonium [periplasm]
   Genes: nrfA [Y7U_RS21160] and Y7U_RS21165 and Y7U_RS21170 and Y7U_RS21175
   Rhea 29164, 29166; MetaNetX MNXR102065

9. Nitric oxide dioxygenase, EC 1.14.12.17
   NADH + 2 Nitric oxide + 2 O2 → H+ + NAD+ + 2 Nitrate  (cytosol)
   Genes: Y7U_RS13300
   Rhea 19472, 19469; KEGG R05724; MetaNetX MNXR101996

10. Nitrate reductase (Menaquinol-8) (periplasm), EC 1.7.99.4
   Menaquinol 8 [cytosol] + Nitrate [periplasm] → H2O [periplasm] + Menaquinone 8 [cytosol] + Nitrite [periplasm]
   Genes: (napB [Y7U_RS11510] and Y7U_RS11525) and Y7U_RS11505
   MetaNetX MNXR101989

11. Nitric oxide dioxygenase, EC 1.14.12.17
   NADPH + 2 Nitric oxide + 2 O2 → H+ + NADP+ + 2 Nitrate  (cytosol)
   Genes: Y7U_RS13300
   Rhea 19465, 19467; KEGG R05725; MetaNetX MNXR101997

12. Oxamate transcarbamoylase, EC 2.1.3.5
   Oxalureate + Phosphate → Carbamoyl phosphate + Oxamate  (cytosol)
   Rhea 22986, 22985; KEGG R02937; MetaNetX MNXR102236

13. Phenethylamine oxidase, EC 1.4.3.4, 1.4.3.22, 1.4.3.21, 1.4.3.6
   H2O + O2 + Phenethylamine → Hydrogen peroxide + Ammonium + Phenylacetaldehyde  (periplasm)
   Genes: tynA [Y7U_RS07290]
   Rhea 25268, 25267; KEGG R02613; MetaNetX MNXR102461

14. Tyramine:oxygen oxidoreductase(deaminating)(flavin-containing) (periplasm), EC 1.4.3.4, 1.4.3.22, 1.4.9.2, 1.4.3.21, 1.4.99.4
   H2O + O2 + Tyramine → 4-Hydroxyphenylacetaldehyde + Hydrogen peroxide + Ammonium  (periplasm)
   Genes: tynA [Y7U_RS07290]
   Rhea 30593, 30594; KEGG R02382; MetaNetX MNXR104996

15. Ureidoglycolate hydrolase, EC 3.5.3.19, 3.5.1.116
   H2O + 2 H+ + (-)-Ureidoglycolate → CO2 + Glyoxylate + 2 Ammonium  (cytosol)
   Genes: Y7U_RS02590
   Rhea 19811, 19810; KEGG R00469; MetaNetX MNXR105091